Reaction: NADH + H+ + O2 + 5alpha-Cholest-7-ene-3-one-4alpha-carbaldehyde <-> NAD+ + H2O + CO2 + 5alpha-Cholest-7-en-3-one (SABIO-RK)

Rattus norvegicus: methylsterol monooxygenase (EC 1.14.18.9), Msmo1 (O35532). Source: Mixed function oxidases in sterol metabolism. Source of reducing equivalents (PMID 7430141).
  O2 + H+ + 5alpha-Cholest-7-ene-3-one-4alpha-carbaldehyde + NADH => H2O + 5alpha-Cholest-7-en-3-one + CO2 + NAD+; tissue liver; rate law Michaelis-Menten; pH 7.4, 37 °C; concentration(5alpha-Cholest-7-ene-3-one-4alpha-carbaldehyde) 5e-05 M, concentration(NADH) 3e-07 to 1e-05 M, Vmax 5.067e-09 ± 3.667e-10 mol s^-1 g^-1, concentration(unknown compound) 1 to 2 mg/ml, Km(NADH) 1.7e-06 M